EC 3.4.11.15: aminopeptidase Y (BRENDA)
Reaction: preferentially, release of N-terminal lysine
Class: Hydrolases > Acting on peptide bonds (peptidases) > Aminopeptidases
Synonyms: AAP, aminopeptidase (cobalt-activated), aminopeptidase Co, LapB, lysine aminopeptidase, PF1861, PH1821, PhTET3, TET3, yylAPE

Protein in Saccharomyces cerevisiae: studied in [Achstetter 1982, Herrerra-Camacho 1996, Nishizawa 1994, Vorisek 1989, Jorgensen 1999, Nakai 2004, Yoon 2016]; 2 molecular forms [Yasuhara 1994]
Natural substrates and products in Saccharomyces cerevisiae: regulation on translational and posttranslational level, according to medium conditions: more active enzyme produced under C- or N-starving conditions [Herrerra-Camacho 1996]; Vps10p is important for the vacuolar sorting of high levels of APY and APY interacts with domain 2 of Vps10p [Jorgensen 1999]
Substrates and products in Saccharomyces cerevisiae: Arg-4-nitroanilide + H2O => Arg + 4-nitroaniline [Achstetter 1982]; Leu-4-nitroanilide + H2O => Leu + 4-nitroaniline [Achstetter 1982]; Lys-4-nitroanilide + H2O => Lys + 4-nitroaniline [Achstetter 1982]; only those p-nitroanilide derivatives containing basic amino acids are cleaved [Achstetter 1982]; (Arg)3 + H2O => Arg + Arg-Arg [Yasuhara 1994]; (Leu)3 + H2O => Leu + Leu-Leu [Yasuhara 1994]; (Lys)3 + H2O => Lys + Lys-Lys [Yasuhara 1994]; Ala-7-amido-4-methylcoumarin + H2O => Ala + 7-amino-4-methylcoumarin [Yasuhara 1994]; Arg-7-amido-4-methylcoumarin + H2O => Arg + 7-amino-4-methylcoumarin [Yasuhara 1994]; Arg-Arg-4-methylcoumaryl-7-amide + H2O => Arg + Arg-4-methylcoumaryl-7-amide [Yasuhara 1994]; Arg-Arg-Lys-Ala-Leu-Ser-Pro + H2O => Arg + Arg-Lys-Ala-Leu-Ser-Pro [Yasuhara 1994]; Arg-Gly-Tyr-Ser-Leu-Gly + H2O => Arg + Gly-Tyr-Ser-Leu-Gly [Yasuhara 1994]; Arg-Val + H2O => Arg + Val [Yasuhara 1994]; Arg-Val-OMe + H2O => Arg + Val-OMe [Yasuhara 1994]; Arg-Val-Tyr-Ile-His-Pro-Phe + H2O => Arg + Val-Tyr-Ile-His-Pro-Phe [Yasuhara 1994]; Leu-7-amido-4-methylcoumarin + H2O => Leu + 7-amino-4-methylcoumarin [Yasuhara 1994]; Leu-Arg-Arg-Ala-Ser-Leu-Gly + H2O => Leu + Arg-Arg-Ala-Ser-Leu-Gly [Yasuhara 1994]; Leu-Leu + H2O => Leu + Leu [Yasuhara 1994]; Leu-Leu-OMe + H2O => Leu + Leu-OMe [Yasuhara 1994]; Lys-7-amido-4-methylcoumarin + H2O => Lys + 7-amino-4-methylcoumarin [Yasuhara 1994]; Lys-Ala-4-methylcoumaryl-7-amide + H2O => Lys + Ala-4-methylcoumaryl-7-amide [Yasuhara 1994]; Met-7-amido-4-methylcoumarin + H2O => Met + 7-amino-4-methylcoumarin [Yasuhara 1994]; Met-Ala-Ser + H2O => Met + Ala-Ser [Yasuhara 1994]; Met-Arg-Phe + H2O => Met + Arg-Phe [Yasuhara 1994]; Met-Gly-Gly + H2O => Met + Gly-Gly [Yasuhara 1994]; generally higher activities with dipeptide-4-methylcoumaryl-7-amides than with amino-acid-4-methylcoumaryl-7-amides [Yasuhara 1994]; Pro-Phe-Arg-4-methylcoumaryl-7-amide + H2O => Pro + Phe-Arg-4-methylcoumaryl-7-amide [Yasuhara 1994]; Ser-7-amido-4-methylcoumarin + H2O => Ser + 7-amino-4-methylcoumarin [Yasuhara 1994]; Tyr-Gly-Gly-Phe-Leu + H2O => Tyr + Gly-Gly-Phe-Leu [Yasuhara 1994]; Ala-7-amido-4-methylcoumarin + H2O -> Ala + 7-amino-4-methylcoumarin [Nakai 2004]; Arg-7-amido-4-methylcoumarin + H2O -> Arg + 7-amino-4-methylcoumarin (Arg-7-amido-4-methylcoumarin and Lys-7-amido-4-methylcoumarin are the most sensitive substrates. Leu-7-amido-4-methylcoumarin, Met-7-amido-4-methylcoumarin and Ala-7-amido-4-methylcoumarin are next in susceptibility to hydrolysis, followed by Ser-7-amido-4-methylcoumarin, Phe-7-amido-4-methylcoumarin, Tyr-7-amido-4-methylcoumarin and Pro-7-amido-4-methylcoumarin) [Nakai 2004]
Substrates and products in Saccharomyces cerevisiae: Leu-7-amido-4-methylcoumarin + H2O -> Leu + 7-amino-4-methylcoumarin [Nakai 2004]; Lys-7-amido-4-methylcoumarin + H2O -> Lys + 7-amino-4-methylcoumarin [Nakai 2004]; Met-7-amido-4-methylcoumarin + H2O -> Met + 7-amino-4-methylcoumarin [Nakai 2004]
Metals and ions in Saccharomyces cerevisiae: Co2+ (required) [Achstetter 1982, Yasuhara 1994]; Cu2+ (can partly replace Co2+) [Achstetter 1982]; Ni2+ (can partly replace Co2+) [Achstetter 1982]; Co2+ (800-900% activation by 0.5 mM) [Yasuhara 1994]; Co2+ (25fold enhancement of hydrolysis of Arg-7-amido-4-methylcoumarin and Lys-7-amido-4-methylcoumarin. Hydrolysis of substrates longer than tripeptide or dipeptide-7-amido-4-methylcoumarin is inhibited) [Nakai 2004]; Zinc (contains about one atom of zinc per molecule) [Nakai 2004]
Activators (+) in Saccharomyces cerevisiae: activated by protease B [Herrerra-Camacho 1996]; activation of 75000 Da-proform to 70000 Da active form by protease B [Yasuhara 1994]
Inhibitors (-) in Saccharomyces cerevisiae: 1,10-phenanthroline (22% inhibition at 0.1 mM) [Achstetter 1982]; antipain (19% inhibition at 0.05 mg/ml) [Achstetter 1982]; bestatin (18% inhibition at 0.05 mg/ml) [Achstetter 1982]; EDTA (99% inhibition at 0.1 mM) [Achstetter 1982]; Mn2+ (76% inhibition at 100 mM) [Achstetter 1982]; Zn2+ (91% inhibition at 100 mM) [Achstetter 1982]; 1,10-phenanthroline (95% inhibition at 1 mM) [Yasuhara 1994]; amastatin (90% inhibition at 0.02 mM) [Yasuhara 1994]; bestatin (48% inhibition at 0.02 mM) [Yasuhara 1994]; Cu2+ (90% inhibition at 0.5 mM) [Yasuhara 1994]; diphosphate (93% inhibition at 1 mM) [Yasuhara 1994]; dithiothreitol (94% inhibition at 1 mM) [Yasuhara 1994]; EDTA (99% inhibition at 1 mM) [Yasuhara 1994]; EGTA (99.9% inhibition at 1 mM) [Yasuhara 1994]; Mn2+ (67% inhibition at 0.5 mM) [Yasuhara 1994]; p-chloromercuribenzoic acid (81% inhibition at 0.1 mM) [Yasuhara 1994]; Triphosphate (99.9% inhibition at 1 mM) [Yasuhara 1994]; Zn2+ (0.81-0.84 mol per mol enzyme; 72% inhibition at 0.5 mM) [Yasuhara 1994]; 1,10-phenanthroline [Nakai 2004]; amastatin [Nakai 2004]; bestatin [Nakai 2004]; Co2+ (25fold enhancement of hydrolysis of Arg-7-amido-4-methylcoumarin and Lys-7-amido-4-methylcoumarin. Hydrolysis of substrates longer than tripeptide or dipeptide-7-amido-4-methylcoumarin is inhibited, IC50: 0.1 mM) [Nakai 2004]; DTT [Nakai 2004]; EDTA [Nakai 2004]
IC50 in Saccharomyces cerevisiae: 0.1 mM for Co2+ (25fold enhancement of hydrolysis of Arg-7-amido-4-methylcoumarin and Lys-7-amido-4-methylcoumarin. Hydrolysis of substrates longer than tripeptide or dipeptide-7-amido-4-methylcoumarin is inhibited, IC50: 0.1 mM) [Nakai 2004]
Specific activity in Saccharomyces cerevisiae: 0.2 µmol/min/mg (minimum, substrate-dependent) [Achstetter 1982]; 43.32 µmol/min/mg (maximum, substrate-dependent) [Achstetter 1982]; substrate-dependent [Yasuhara 1994]; 0.028 µmol/min/mg [Yasuhara 1994]
Function in Saccharomyces cerevisiae: physiological function (lysosomes isolated from APE3 overexpressing cells exhibit better antimicrobial effects than normal cells, and anticancerous effects of lysosomes isolated from the overexpressing Saccharomyces cerevisiae increase on cancer cells such as HeLa, HaCaT, and melanoma cells by in vitro assay) [Yoon 2016]
Expression in Saccharomyces cerevisiae: down-regulated (expression is repressed by NH4Cl) [Yoon 2016]; up-regulated (expression is induced by H2O2) [Yoon 2016]
Localisation in Saccharomyces cerevisiae: cytoplasm [Achstetter 1982]; vacuole [Herrerra-Camacho 1996, Nishizawa 1994, Jorgensen 1999, Nakai 2004]; autophagic vacuole [Yasuhara 1994]; vacuole (within microglobules in juvenile vacuoles, concept of vavuole biogenesis based on enzyme allocation) [Vorisek 1989]
Post-translational modification in Saccharomyces cerevisiae: glycoprotein [Yasuhara 1994]; proteolytic modification (propeptide of 35 amino acid residues) [Nishizawa 1994]; glycoprotein (hyperglycosylation) [Jorgensen 1999]; glycoprotein (high-mannose-type sugar chains) [Nakai 2004]; proteolytic modification (the aminopeptidase Y gene encodes a 56 residue prepro sequence. the first 21 residues form a hydrophobic stretch that may function as a signal sequence for the endoplasmic reticulum, and the remaining 35 residue segment accounts for the 4000 Da difference between the proform and mature aminopeptidase Y) [Nakai 2004]
Subunits in Saccharomyces cerevisiae: monomer (1 * 70000, SDS-PAGE) [Yasuhara 1994]; monomer (1 * 53000, SDS-PAGE) [Nishizawa 1994]; monomer (1 * 70000) [Nakai 2004]; x * 75000, calculated from sequence [Yoon 2016]
Molecular weight in Saccharomyces cerevisiae: 10000 Da (gel filtration) [Achstetter 1982]; 70000 Da (molecular form a, gel filtration) [Achstetter 1982]; 75000 Da (molecular form b, proform, gel filtration) [Achstetter 1982]; 70000 Da (1 * 70000, SDS-PAGE) [Yasuhara 1994]; 53000 Da (calculated from amino acid sequence, SDS-PAGE after removal of sugar chains) [Nishizawa 1994]; 70000 Da [Nakai 2004]
pH optimum in Saccharomyces cerevisiae: 7.5 (in presence of cobalt) [Nakai 2004]
pI in Saccharomyces cerevisiae: 5.2 [Nakai 2004]
Cloning in Saccharomyces cerevisiae: expressed in Escherichia coli, correspondence between gene and enzyme confirmed by gene-disruption-study [Nishizawa 1994]
Names used in Saccharomyces cerevisiae: APE3 [Yoon 2016]

Protein in Pyrococcus horikoshii: PH1821 (O59485) [Rosenbaum 2012, Rosenbaum 2011, Dura 2009]
Substrates and products in Pyrococcus horikoshii: L-lysine 4-nitroanilide + H2O -> L-lysine + 4-nitroaniline [Rosenbaum 2012, Dura 2009]; Lys-4-nitroanilide + H2O -> Lys + 4-nitroaniline [Rosenbaum 2011]; L-alanyl-L-alanine 4-nitroanilide + H2O -> L-alanine + L-alanine 4-nitroanilide (L-alanine 4-nitroanilide accumulates very fast in the reaction mixture, and the L-alanine 4-nitroanilide/4-nitroaniline ratio diminishes from 123 at 5 min to 69 at 25 min, therefore indicating that the enzyme is mostly cleaving the substrate to L-alanine 4-nitroanilide, and then also this last product to give 4-nitroaniline) [Dura 2009]; L-alanyl-L-alanyl-L-alanine 4-nitroanilide + H2O -> L-alanine + L-alanyl-L-alanine 4-nitroanilide (L-alanyl-L-alanine 4-nitroanilide is produced, but also consumed by the enzyme while 4-nitroaniline is generated after a lag phase. At 26 min the ratios L-alanyl-L-alanine 4-nitroaniline/4-nitroaniline and L-alanyl 4-nitroanilide/4-nitroaniline are 8 and 33 respectively) [Dura 2009]; L-arginine 4-nitroanilide + H2O -> L-arginine + 4-nitroaniline (66.6% of the activity compared to L-lysine 4-nitroanilide) [Dura 2009]; L-glutamate 4-nitroanilide + H2O -> L-glutamate + 4-nitroaniline (20.1% of the activity compared to L-lysine 4-nitroanilide) [Dura 2009]; L-leucine 4-nitroanilide + H2O -> L-leucine + 4-nitroaniline (11.4% of the activity compared to L-lysine 4-nitroanilide) [Dura 2009]; poor activity is detected against L-ornithinyl- and L-glutaminyl-7-amido-4-methylcoumarin, and L-aspartyl-, L-methionyl- and L-alanyl 4-nitroanilide, while the enzyme shows very poor or no activity against the other aminoacyl-4-nitroanilides or aminoacyl-7-amido-4-methylcoumarines assayed. No activity can be measured against any of the N-terminal blocked derivatives [Dura 2009]
Metals and ions in Pyrococcus horikoshii: KCl (the enzyme is optimally active at salt concentration between 0.075 and 0.25 M KCl. More than 70% of the activity is maintained at 2 M KCl) [Rosenbaum 2011]; Zinc (the purified enzyme contains two equivalent of zinc per monomer. When zinc is removed by EDTA treatment, the complex dissociates into dimeric species) [Rosenbaum 2011]; Co2+ (1 mM, 2.4fold activation) [Dura 2009]
Activators (+) in Pyrococcus horikoshii: the enzymatic activity is enhanced by pressure up to 180 MPa. The enzyme is active under hydrostatic pressure of up to 350 MPa [Rosenbaum 2012]
Inhibitors (-) in Pyrococcus horikoshii: amastatin (0.002 mM, 77% inhibition) [Dura 2009]; bestatin (0.5 mM, 34% inhibition) [Dura 2009]; Ca2+ (1 mM,% inhibition) [Dura 2009]; Cd2+ (1 mM,% inhibition) [Dura 2009]; CHAPS buffer [Dura 2009]; chymostatin (1 mM, 22% inhibition) [Dura 2009]; Cu2+ (1 mM,% inhibition) [Dura 2009]; EDTA (0.02 mM, 85% inhibition) [Dura 2009]; Mg2+ (1 mM,% inhibition) [Dura 2009]; Mn2+ (1 mM,% inhibition) [Dura 2009]; the enzyme is insensitive to the papain and trypsin inhibitor antipain, to the cysteine proteases inhibitor E-64, to the serine and cysteine proteases inhibitor leupeptin, to the aspartate proteases inhibitor pepstatin, and to the metalloendopeptidases inhibitor phosphoramidon. Puromycin, an inhibitor of some exopeptidases, has practically no effect on the activity of PhTET3 [Dura 2009]; pefabloc (5 mM, 20% inhibition) [Dura 2009]; Zn2+ (1 mM,% inhibition) [Dura 2009]
KM in Pyrococcus horikoshii: for L-lysine 4-nitroanilide (KM-value as a function of pressure) [Rosenbaum 2012]
Subunits in Pyrococcus horikoshii: dodecamer (studies on the parameters controlling the stability of the TET peptidase superstructure from Pyrococcus horikoshii reveal a crucial role of pH and catalytic metals in the oligomerization process. The dodecameric edifice of the enzyme remains intact under acidic pH. Basic pH leads to a significant deoligomerization. At pH 11 over 50% of the protein is still in its dodecameric form, revealing a great resistance of the edifice against deoligomerization. No unfolded or aggregated protein is found throughout the whole range of pH tested, indicating that the dimer is soluble and stable. Oligomerization is a metal dependent process) [Rosenbaum 2011]; dodecamer (12 * 40000, SDS-PAGE, the active sites of the PhTET complexes are located inside the particles, in the catalytic chambers that are enclosed by the tetrahedron apices. The walls of these chambers are positively charged, and each one contains three active sites arranged in a circular way. Adjacent to the active sites, the specificity pockets appear as small cavities. The geometry of these pockets is different in each PhTET complex, as well as their location in the particles relative to the active sites. In PhTET3, the specificity pocket is formed by the side-chains of D262, T240, T295 and T297, which leads to a negative charge) [Dura 2009]
Molecular weight in Pyrococcus horikoshii: 40000 Da (12 * 40000, SDS-PAGE, the active sites of the PhTET complexes are located inside the particles, in the catalytic chambers that are enclosed by the tetrahedron apices. The walls of these chambers are positively charged, and each one contains three active sites arranged in a circular way. Adjacent to the active sites, the specificity pockets appear as small cavities. The geometry of these pockets is different in each PhTET complex, as well as their location in the particles relative to the active sites. In PhTET3, the specificity pocket is formed by the side-chains of D262, T240, T295 and T297, which leads to a negative charge) [Dura 2009]; 500000 Da (dodecameric complex, gel filtration) [Dura 2009]
pH optimum in Pyrococcus horikoshii: 7.4 (assay at) [Rosenbaum 2011]; 7.4 [Dura 2009]
pH range in Pyrococcus horikoshii: 6-8.5 (pH 6: about 50% of maximal activity, pH 8.0: about 90% of maximal activity) [Dura 2009]
Temperature optimum in Pyrococcus horikoshii: 85 °C (assay at) [Rosenbaum 2011]
Thermal stability in Pyrococcus horikoshii: 80 °C (half-life: 17.83 min) [Dura 2009]; 90 °C (half-life: 3.44 min) [Dura 2009]; 95 °C (half-life: 55.1 min) [Dura 2009]; 100 °C (half-life: 27 min) [Dura 2009]
Stability in Pyrococcus horikoshii: high robustness of the oligomeric enzyme under high pressure of up to 300 MPa at 25°C as well as at 90°C [Rosenbaum 2012]; the enzyme is stable and functional under hypersaline conditions [Rosenbaum 2011]
Crystal structure in Pyrococcus horikoshii: the 12-subunit PhTET3 complex is crystallized and its 3D structure is solved at a resolution of 1.9 A by molecular replacement [Dura 2009]
Names used in Pyrococcus horikoshii: PhTET3 [Rosenbaum 2012, Rosenbaum 2011, Dura 2009]; TET3 [Rosenbaum 2012]; PH1821 [Dura 2009]

Protein in Yarrowia lipolytica: studied in [Hernandez-Montanez 2007]
Substrates and products in Yarrowia lipolytica: L-lysyl-4-nitroanilide + H2O -> L-lysine + 4-nitroaniline (maximal hydrolysis rates are obtained when lysine is in the N-position (Lys-pNA)) [Hernandez-Montanez 2007]
Inhibitors (-) in Yarrowia lipolytica: 1,10 phenanthroline [Hernandez-Montanez 2007]; bestatin [Hernandez-Montanez 2007]; EDTA [Hernandez-Montanez 2007]; leupeptin [Hernandez-Montanez 2007]; pefabloc [Hernandez-Montanez 2007]; PMSF [Hernandez-Montanez 2007]
KM in Yarrowia lipolytica: 0.00086 mM for L-Lysyl-4-nitroanilide [Hernandez-Montanez 2007]
Molecular weight in Yarrowia lipolytica: 97000 Da (SDS-PAGE) [Hernandez-Montanez 2007]
pH optimum in Yarrowia lipolytica: 7 [Hernandez-Montanez 2007]
pH range in Yarrowia lipolytica: 7-8 [Hernandez-Montanez 2007]
Temperature optimum in Yarrowia lipolytica: 37 °C (enzyme activity decreases above 50°C) [Hernandez-Montanez 2007]
pH stability in Yarrowia lipolytica: 5-9 [Hernandez-Montanez 2007]
Purification in Yarrowia lipolytica: by selective fractionation with ammonium sulfate and anion exchange, hydrophobic interaction and gel filtration chromatography [Hernandez-Montanez 2007]
Names used in Yarrowia lipolytica: yylAPE [Hernandez-Montanez 2007]

Protein in Lactobacillus helveticus: studied in [Pan 2004]
Substrates and products in Lactobacillus helveticus: the enzyme shows high activity towards 4-nitroanilide derivatives of amino acids (Leu, Ala, and Phe) or diaminocarboxylic acids (Lys and Arg) at the N-termini but not 4-nitroanilide derivatives or peptides with proline at their N-termini or C-termini, such as Pro-4-nitroanilide, Gly-Pro-4-nitroanilide, Pro-Leu and Ala-Pro [Pan 2004]
Metals and ions in Lactobacillus helveticus: Co2+ (metallopeptidase, strongly activated by Co2+) [Pan 2004]
Inhibitors (-) in Lactobacillus helveticus: Cu2+ [Pan 2004]; EDTA [Pan 2004]; Fe2+ [Pan 2004]; Ni2+ [Pan 2004]; Zn2+ [Pan 2004]
Subunits in Lactobacillus helveticus: trimer [Pan 2004]
Molecular weight in Lactobacillus helveticus: 129000 Da [Pan 2004]
pH optimum in Lactobacillus helveticus: 7 [Pan 2004]
Temperature optimum in Lactobacillus helveticus: 40 °C [Pan 2004]

Protein in Legionella pneumophila: studied in [Rossier 2008]
Substrates and products in Legionella pneumophila: Arg-2-naphthylamide + H2O -> Arg + 2-naphthylamine [Rossier 2008]; Lys-4-nitroanilide + H2O -> Lys + 4-nitroaniline [Rossier 2008]
Metals and ions in Legionella pneumophila: Ca2+ [Rossier 2008]; Na+ [Rossier 2008]
Variants in Legionella pneumophila: LapB mutant NU322 (defective for lapB gene) shows a complete loss of lysine aminopeptidase activity and a partial reduction in arginine aminopeptidase activity. When an intact copy of lapB is reintroduced into NU322 aminopeptidase activity is restored [Rossier 2008]
Molecular weight in Legionella pneumophila: 35000 Da [Rossier 2008]
pH optimum in Legionella pneumophila: 6.8 (assay with Arg-beta-naphthylamide) [Rossier 2008]; 8 (assay with Lys-4-nitroanilide) [Rossier 2008]
Temperature optimum in Legionella pneumophila: 37 °C (assay at) [Rossier 2008]
Names used in Legionella pneumophila: LapB [Rossier 2008]

Protein in Vibrio proteolyticus: studied in [Munih 2007]
Substrates and products in Vibrio proteolyticus: L-leucine p-nitroanilide + H2O -> L-leucine + p-nitroaniline [Munih 2007]
Metals and ions in Vibrio proteolyticus: Co2+ (for spectroscopic studies the enzyme containing magnetically and spectroscopically silent Zn(II) ion is substituted with Co(II)) [Munih 2007]; Zn2+ (native protein) [Munih 2007]
pH optimum in Vibrio proteolyticus: 8 [Munih 2007]
Temperature optimum in Vibrio proteolyticus: 25 °C [Munih 2007]
Crystal structure in Vibrio proteolyticus: x-ray crystal structure of the Co(II)-loaded form ([CoCo(AAP)]) is solved to 2.2 A resolution. [CoCo(AAP)] folds into an alpha/beta globular domain with a twisted beta-sheet hydrophobic core sandwiched between alpha-helices, identical to [ZnZn(AAP)]. Tris(hydroxymethyl)aminomethane coordinates to the dinuclear Co(II) active site of AAP with one of the Tris hydroxyl oxygen atoms (O4) forming a single oxygen atom bridge between the two Co(II) ions. This is the only Tris atom coordinated to the metals with Co1-O and Co2-O bonds distances of 2.2 and 1.9 A, respectively. Each of the Co(II) ions resides in a distorted trigonal bipyramidal geometry [Munih 2007]
Names used in Vibrio proteolyticus: AAP [Munih 2007]

Protein in Lactobacillus helveticus JCM 1004: studied in [Pan 2004]
Substrates and products in Lactobacillus helveticus JCM 1004: the enzyme shows high activity towards 4-nitroanilide derivatives of amino acids (Leu, Ala, and Phe) or diaminocarboxylic acids (Lys and Arg) at the N-termini but not 4-nitroanilide derivatives or peptides with proline at their N-termini or C-termini, such as Pro-4-nitroanilide, Gly-Pro-4-nitroanilide, Pro-Leu and Ala-Pro [Pan 2004]

Protein in Pyrococcus horikoshii OT-3: PH1821 (O59485) [Rosenbaum 2012]
Substrates and products in Pyrococcus horikoshii OT-3: L-lysine 4-nitroanilide + H2O -> L-lysine + 4-nitroaniline [Rosenbaum 2012]

References:
[Achstetter 1982] Achstetter, T.; Ehmann, C.; Wolf, D.H. Aminopeptidase Co, a new yeast peptidase (1982), Biochem. Biophys. Res. Commun., 109, 341-347.
[Herrerra-Camacho 1996] Herrerra-Camacho, I.; Suarez-Rendueles, P. Regulation of the yeast vacuolar aminopeptidase Y gene (APY1) expression (1996), FEMS Microbiol. Lett., 139, 127-132.
[Yasuhara 1994] Yasuhara, T.; Nakai, T.; Ohashi, A. Aminopeptidase Y, a new aminopeptidase from Saccharomyces cerevisiae. Purification, properties, localization, and processing by protease B (1994), J. Biol. Chem., 269, 13644-13650.
[Nishizawa 1994] Nishizawa, M.; Yasuhara, T.; Nakai, T.; Fujiki, Y.; Ohashi, A. Molecular cloning of the aminopeptidase Y gene of Saccharomyces cerevisiae. Sequence analysis and gene disruption of a new aminopeptidase (1994), J. Biol. Chem., 269, 13651-13655.
[Vorisek 1989] Vorisek, J. Ultracytochemical localization of the vacuolar marker enzymes alkaline phosphatase, adenosine triphosphatase, carboxypeptidase Y and aminopeptidase reveal new concept of vacuole biogenesis in Saccharomyces cerevisiae (1989), Histochemistry, 92, 421-432.
[Jorgensen 1999] Jorgensen, M.U.; Emr, S.D.; Winther, J.R. Ligand recognition and domain structure of Vps10p, a vacuolar protein sorting receptor in Saccharomyces cerevisiae (1999), Eur. J. Biochem., 260, 461-469.
[Pan 2004] Pan, D.; Tanokura, M. Purification and characterization of an aminopeptidase from Lactobacillus helveticus JCM 1004 (2004), Food Chem., 88, 511-516.
[Nakai 2004] Nakai, T.; Yasuhara, T. Aminopeptidase Y (2004), Handbook of proteolytic enzymes (Barrett, A. J. , Rawlings, N. D. , Woessner, J. F. , eds. ) Academic Press, 1, 956-957.
[Rossier 2008] Rossier, O.; Dao, J.; Cianciotto, N.P. The type II secretion system of Legionella pneumophila elaborates two aminopeptidases, as well as a metalloprotease that contributes to differential infection among protozoan hosts (2008), Appl. Environ. Microbiol., 74, 753-761.
[Hernandez-Montanez 2007] Hernandez-Montanez, Z.; Araujo-Osorio, J.; Noriega-Reyes, Y.; Chavez-Camarillo, G.; Villa-Tanaca, L. The intracellular proteolytic system of Yarrowia lipolytica and characterization of an aminopeptidase (2007), FEMS Microbiol. Lett., 268, 178-186.
[Munih 2007] Munih, P.; Moulin, A.; Stamper, C.C.; Bennett, B.; Ringe, D.; Petsko, G.A.; Holz, R.C. X-ray crystallographic characterization of the Co(II)-substituted Tris-bound form of the aminopeptidase from Aeromonas proteolytica (2007), J. Inorg. Biochem., 101, 1099-1107.
[Rosenbaum 2012] Rosenbaum, E.; Gabel, F.; Dura, M.A.; Finet, S.; Clery-Barraud, C.; Masson, P.; Franzetti, B. Effects of hydrostatic pressure on the quaternary structure and enzymatic activity of a large peptidase complex from Pyrococcus horikoshii (2012), Arch. Biochem. Biophys., 517, 104-110.
[Rosenbaum 2011] Rosenbaum, E.; Ferruit, M.; Dura, M.A.; Franzetti, B. Studies on the parameters controlling the stability of the TET peptidase superstructure from Pyrococcus horikoshii revealed a crucial role of pH and catalytic metals in the oligomerization process (2011), Biochim. Biophys. Acta, 1814, 1289-1294.
[Dura 2009] Dura, M.A.; Rosenbaum, E.; Larabi, A.; Gabel, F.; Vellieux, F.M.; Franzetti, B. The structural and biochemical characterizations of a novel TET peptidase complex from Pyrococcus horikoshii reveal an integrated peptide degradation system in hyperthermophilic Archaea (2009), Mol. Microbiol., 72, 26-40.
[Yoon 2016] Yoon, J.; Sekhon, S.S.; Kim, Y.H.; Min, J. Enhanced lysosomal activity by overexpressed aminopeptidase Y in Saccharomyces cerevisiae (2016), Mol. Cell. Biochem., 417, 181-189 .